Phosphatidylethanolamine biosynthesis in Brucella canis (strain ATCC 23365 / NCTC 10854 / RM-666)

Class: Phospholipid metabolism

Sub-pathway: phosphatidylethanolamine from CDP-diacylglycerol
Step 2 of 2: Phosphatidylserine decarboxylase proenzyme, gene psd (BCAN_A0447), UniProt A9M8W7, EC 4.1.1.65
  a 1,2-diacyl-sn-glycero-3-phospho-L-serine + H(+) = a 1,2-diacyl-sn-glycero-3-phosphoethanolamine + CO2 [RHEA:20828]
  Cofactors: pyruvate
  Location: Cell membrane; Peripheral membrane protein
  Evidence for the pathway: by sequence model
